Ligand: Abca1
Organism: Mus musculus
Protein name: Phospholipid-transporting ATPase ABCA1

Receptors in cell-cell communication lists:
- Shank1 (SH3 and multiple ankyrin repeat domains protein 1): listed by Baccin 2020, OmniPath ligrecextra; most lists have ligand and receptor the other way round; membrane ligand; curators' verdict: not expressed; PMID 16192279